CATHEPSIN D – MANY FUNCTIONS OF ONE ASPARTIC PROTEASE
CATHEPSIN D – MANY FUNCTIONS OF ONE ASPARTIC PROTEASE. Petr Benes, et al. Crit Rev Oncol Hematol. ;68(1):12-28. PMC2635020, F3

The over-expressed pCD escapes normal targeting pathways and is secreted by the cancer cells. A small portion of secreted pCD is endocytosed via M6PR pathway, while majority of secreted pCD is recognized by a yet unidentified cell surface receptor [,,,]. This interaction activates MAPK signaling pathway [,] that results in differential expression of cancer promoting genes including various cytokines and NFKB2 [–]. This, in turn, stimulates tumor growth and invasion. pCD secreted by cancer cells is also captured by stromal cells and promotes fibroblast proliferation, motility and invasion that results in cancer progression []. Moreover, secreted pCD may also enhance angiogenesis by stimulation of endothelial cells [] or by enzymatic processing of angiogenic factors (after pCD → CD activation in acidic extracellular milieu) [–].
